The NAcp@CD47 nanocapsule for dual delivery of anti‐CD47 antibodies and STING agonists for GBM immunotherapy by repolarization of macrophages and promotion of phagocytosis
Emerging cGAS‐STING Agonist‐Based Nanotherapeutics: Mechanistic Insights and Applications in Cancer Combination Therapy. Zhaomeng Wang, et al. Adv Sci (Weinh). 2025 Sep;12(36). PMC12463035, F8

Schematic illustration of the NAcp@CD47 nanocapsule for dual delivery of anti‐CD47 antibodies and STING agonists for GBM immunotherapy by repolarization of macrophages and promotion of phagocytosis. (A) The process of constructing the FAP‐α responsive prodrug nanocapsule: anti‐CD47 antibodies and CDG are co‐encapsulated in NAcp@CD47 using MPC, APM, and FAP‐α‐responsive peptide crosslinker in situ polymerization nanocapsule. (B) The mechanism of NAcp@CD47 polarization of microglia and macrophages against GBM. After intravenous injection, NAcp@CD47 can be delivered to the CNS, crossing the BBB mediated by MPC, releasing anti‐CD47 antibodies and CDG after FAP‐α enzymatic degradation in the GBM microenvironment to block the phagocytosis checkpoint CD47‐SIRPα and promote the production of IFNs via the STING signaling pathway. Consequently, the reprogrammed microglia (or macrophages) enhance the phagocytosis of cancer cells. Similarly, IFNs facilitate increased infiltration of immune cells and increase immunogenicity to convert “cold” tumors into “hot” tumors. Reproduced with permission.[ 81 ] Copyright 2022, Ivyspring International Publisher

Automatic matches of the figure's words to Homo sapiens gene names (unchecked): SIRPA, CD47, TAM
